zosuquidar trihydrochloride
Homo sapiens, Comparative Toxicogenomics Database, MeSH C095179

Zosuquidar trihydrochloride results in decreased activity of protein:
- ABCB1 (PMID 27499331)

Interactions in context:
- ABCB1 protein affects the reaction [zosuquidar trihydrochloride results in decreased transport of calcein AM] (PMID 30217652)
- zosuquidar trihydrochloride analog inhibits the reaction [ABCB1 protein results in increased susceptibility to NSC73306] (PMID 21721528)
- zosuquidar trihydrochloride inhibits the reaction [ABCB1 protein results in decreased susceptibility to Vincristine] (PMID 21344920)
- zosuquidar trihydrochloride inhibits the reaction [ABCB1 protein results in increased export of Daunorubicin] (PMID 35972551)
- zosuquidar trihydrochloride inhibits the reaction [ABCB1 protein results in increased transport of MLN 8237] (PMID 34896433)
- [zosuquidar trihydrochloride results in decreased activity of ABCB1 protein] which results in decreased export of bisbenzimide ethoxide trihydrochloride (PMID 34896433)
- [zosuquidar trihydrochloride results in decreased activity of ABCB1 protein] which results in decreased export of Daunorubicin (PMID 34896433)
- [zosuquidar trihydrochloride results in decreased activity of ABCB1 protein] which results in decreased export of Rhodamine 123 (PMID 34896433)
- [zosuquidar trihydrochloride results in decreased activity of ABCB1 protein] which results in decreased transport of N-cyano-1-((3,4-dimethoxyphenyl)methyl)-3,4-dihydro-6,7-dimethoxy-N'-octyl-2(1H)-isoquinoline-carboximidamide (PMID 24321342)
- [zosuquidar trihydrochloride results in decreased activity of ABCB1 protein] which results in decreased transport of omadacycline (PMID 27499331)

Effects on cell and tissue processes:
- [Etoposide co-treated with zosuquidar trihydrochloride] results in decreased cell growth, in Hep G2 Cells (PMID 30217652)
- zosuquidar trihydrochloride promotes the reaction [methylone results in decreased cellular metabolic process], in Neurons, Cell Line, Tumor (PMID 33609514)
- zosuquidar trihydrochloride promotes the reaction [pentedrone results in decreased cellular metabolic process], in Neurons, Cell Line, Tumor (PMID 33609514)
- zosuquidar trihydrochloride results in increased daunorubicin transport, in Macrophages, Cell Line, Tumor (PMID 33025066)
- [zosuquidar trihydrochloride results in increased daunorubicin transport] which results in increased uptake of Daunorubicin, in Macrophages, Cell Line, Tumor (PMID 33025066)
- [[zosuquidar trihydrochloride results in increased daunorubicin transport] which results in increased uptake of Daunorubicin] which results in increased chemical synthesis of daunorubicinol, in Macrophages, Cell Line, Tumor (PMID 33025066)
- [zosuquidar trihydrochloride results in decreased activity of ABCB1 protein] which affects negative regulation of transport, in Caco-2 Cells (PMID 24321342)
